purpurea glycoside A (cpd45655) in ModelSEED biochemistry

formula C47H74O18, charge 0, mass 927.091; SMILES C[C@H]1O[C@@H](O[C@H]2CC[C@@]3(C)[C@H](CC[C@@H]4[C@@H]3CC[C@]3(C)[C@@H](C5=CC(=O)OC5)CC[C@]43O)C2)C[C@H](O)[C@@H]1O[C@H]1C[C@H](O)[C@H](O[C@H]2C[C@H](O)[C@H](O[C@@H]3O[C@H](CO)[C@@H](O)[C@H](O)[C@H]3O)[C@@H](C)O2)[C@@H](C)O1; InChIKey BZJBLHNKKRCQEQ-ZFCLPHBQSA-N

MetaCyc CPD-22610

Formed in:
- UDP-glucose + Digitoxin <=> UDP + H+ + purpurea glycoside A (rxn58871)
Consumed in:
- O2 + Reduced flavin + purpurea glycoside A <=> H2O + H+ + Flavin + purpurea glycoside B (rxn57988)
- O2 + Reduced flavin + purpurea glycoside A <=> H2O + H+ + Flavin + deacetyl-lanatoside C (rxn58042)
- H2O + purpurea glycoside A => D-Glucose + Digitoxin (rxn59352)
- Acetyl-CoA + purpurea glycoside A <=> CoA + lanatoside A (rxn59573)